High affinity cAMP-specific 3',5'-cyclic phosphodiesterase 7A (gene PDE7A, UniProt Q13946, HMDBP00590, locus 8q13); also called HCP1, TM22

Organism: Homo sapiens
EC: 3.1.4.53
Location: Isoform PDE7A2:Cytoplasm
General function: Involved in 3',5'-cyclic-AMP phosphodiesterase activity
Specific function: Hydrolyzes the second messenger cAMP, which is a key regulator of many important physiological processes. May have a role in muscle signal transduction.
Domains: PDEase_I (PF00233)

Reactions
Adenosine 3',5'-cyclic phosphate + Water = Adenosine monophosphate (experimental data)
Cyclic AMP + Water = Adenosine monophosphate (experimental data; R00191)
Cyclic GMP + Water = Guanosine monophosphate (experimental data; R01234)

Pathways
3',5'-cyclic AMP degradation; Morphine addiction (map05032); Purine metabolism (map00230)

Associated metabolites
Cyclic AMP; Dyphylline (PMID 17139284, 17016423); Ketotifen (PMID 17139284, 17016423); Water; Adenosine monophosphate; Cyclic GMP; Guanosine monophosphate

Gene Ontology
Biological process: cAMP-mediated signaling; signal transduction; cAMP catabolic process
Cellular component: cytosol
Function: hydrolase activity, acting on ester bonds; catalytic activity; hydrolase activity; phosphoric ester hydrolase activity; phosphoric diester hydrolase activity; cyclic-nucleotide phosphodiesterase activity; 3',5'-cyclic-nucleotide phosphodiesterase activity
Molecular function: metal ion binding; 3',5'-cyclic-AMP phosphodiesterase activity
Process: biological regulation; regulation of biological process; regulation of cellular process; signal transduction

References
PMID 14702039, PMID 15489334, PMID 16421571, PMID 11371644, PMID 8389765, PMID 9195912, PMID 15470020, PMID 15994308, PMID 19350606